Ortholog: [3-methyl-2-oxobutanoate dehydrogenase (acetyl-transferring)] kinase
KEGG ortholog K00905
Symbol: BCKDK
EC: 2.7.11.4

[Diseases]
- Branched-chain ketoacid dehydrogenase kinase deficiency (H02136)

[Functional classification]
- KEGG Orthology (KO) > Brite Hierarchies > Protein families: metabolism > Protein kinases
- Enzymes > 2. Transferases > 2.7  Transferring phosphorus-containing groups > 2.7.11  Protein-serine/threonine kinases > 2.7.11.4  [3-methyl-2-oxobutanoate dehydrogenase (acetyl-transferring)] kinase
- Protein kinases > Serine/threonine kinases: Other > PDHK family [OT]

[Genes in model organisms]
- Homo sapiens (human): BCKDK
- Mus musculus (house mouse): Bckdk
- Rattus norvegicus (rat): Bckdk
- Danio rerio (zebrafish): bckdk

[Cross-references]
- GO: 0047323

[References]
- Popov KM et al. Branched-chain alpha-ketoacid dehydrogenase kinase. Molecular cloning, expression, and sequence similarity with histidine protein kinases. J Biol Chem 267:13127-30 (1992) PMID:1377677
